Possible Homo sapiens genes, matched automatically to the figure's text: GNL1, TUBB4A, UBQLN4, CUBN, FSD1, FSD1L, MIR20A, MIR378A, RN7SK, MIR21

Caption: ncRNAs function as integral components of the heat shock response in mammals. The heat shock response is typically characterized by the rapid trimerization/activation of HSF1 and subsequent transcriptional induction of heat shock proteins (e.g., HSPA1A, HSPA6, etc.). ncRNAs including lncRNAs and miRNAs are often overlooked regulators of the heat shock response pathway. This model illustrates the diverse functional roles that ncRNAs play or likely play in heat stress. Select examples of lncRNA (black boxes) and miRNA (white boxes) involved in the heat shock response are delineated by solid lines. Dashed lines define putative functional interactions of ncRNA not yet examined/reported
Paper: Non-coding RNAs turn up the heat: An emerging layer of novel regulators in the mammalian heat shock response. Robert F. Place, et al. Cell Stress Chaperones. 2014 Mar;19(2):159-172. PMC3933615, F5
Pathway figure: ncRNAs function as integral components of the heat shock response in mammals
